Reaction: KDO-lipid IV A (Synechococcus elongatus 7942) + CMP = Lipid A Disaccharide (cyanobacterial) + CMP-3-deoxy-D-manno-octulosonate
Not balanced or not checked.
Compounds:
- KDO-lipid IV A (Synechococcus elongatus 7942) (MNXM1093264; biggM:kdolipid4cy)
- CMP (MNXM1103302; chebi:60377), C9H12N3O8P, charge -2, SMILES NC1=NC(=O)N([C@@H]2O[C@H](COP(=O)([O-])[O-])[C@@H](O)[C@H]2O)C=C1
- Lipid A Disaccharide (cyanobacterial) (MNXM1093294; biggM:lipidAds2)
- CMP-3-deoxy-D-manno-octulosonate (MNXM737872; biggM:ckdo), C17H24N3O15P, charge -2, SMILES NC1=NC(=O)N(C2OC(COP(=O)([O-])OC3(C(=O)[O-])CC(O)C(O)C(C(O)CO)O3)C(O)C2O)C=C1

The same reaction in each source database:
- BiGG: CMP C9H12N3O8P + KDO-lipid IV A (Synechococcus elongatus 7942) = CMP-3-deoxy-D-manno-octulosonate + Lipid A Disaccharide (cyanobacterial)

Names: 3-deoxy-D-manno-octulosonic acid transferase

Source identifiers: BiGG MOAT_1
MetaNetX MNXR159708
